Pathway figure: MiR-17-92 cluster acts as a central oncogenic hub in Ewing’s sarcoma, directly activated by the EWS-FLI1 fusion oncoprotein
Paper: The Double Life of microRNAs in Bone Sarcomas: Oncogenic Drivers and Tumor Suppressors. Stefano Zoroddu, et al. Int J Mol Sci. 2025 May;26(10). PMC12112630, F12
Automatic matches of the figure's words to Homo sapiens gene names (unchecked): ERVK-9, ERVK-11, ERVK-19, MIR17HG, CCN2, FOSL2, BAMBI, MAP6

Caption: The miR-17-92 cluster acts as a central oncogenic hub in Ewing’s sarcoma, directly activated by the EWS-FLI1 fusion oncoprotein. By targeting key components of the TGFB/BMP signaling pathway, including CTGF, FOSL2, and BAMBI, miR-17-92 modulates the tumor microenvironment and suppresses differentiation signals, thereby promoting tumorigenesis. These findings suggest that therapeutic inhibition of miR-17-92 may restore tumor-suppressive pathways and represent a potential strategy for targeted treatment
